phosphatidylserine dioctadec-11-enoyl (cpd15558) in ModelSEED biochemistry

formula C42H76NO10P, charge -2, mass 785.0

Synonyms: phosphatidylserine (dioctadec-11-enoyl, n-C18:1)

BiGG ps181

Formed in:
- L-Serine + CDP-1,2-dioctadec-11-enoylglycerol <=> CMP + 2 H+ + phosphatidylserine dioctadec-11-enoyl (rxn09211, EC 2.7.8.8)
Consumed in:
- 2 H+ + phosphatidylserine dioctadec-11-enoyl <=> CO2 + phosphatidylethanolamine dioctadec-11-enoyl (rxn09203, EC 4.1.1.65)